Type: synthetic organic

Targets:
Endoplasmic reticulum aminopeptidase 1 [ERAP1] (inhibitor, inhibition, non-selective; pKi 6.3; human; PMID 27390066)
Endoplasmic reticulum aminopeptidase 2 [ERAP2] (inhibitor, inhibition, non-selective; pKi 6.8; human; PMID 27390066)

Ligand: compound 2g [PMID: 27390066]